isorhamnetin 3-O-glucoside
Homo sapiens, Comparative Toxicogenomics Database, MeSH C432511

Isorhamnetin 3-O-glucoside results in increased expression of protein:
- TIMP1 (PMID 18715546)

Interactions in context:
- isorhamnetin 3-O-glucoside results in decreased expression of and results in decreased activity of MMP2 protein (PMID 18715546)
- isorhamnetin 3-O-glucoside results in decreased expression of and results in decreased activity of MMP9 protein (PMID 18715546)
